Schematic presentation of the metabolic pathway and transporters that regulate the cellular polyamine levels
Polyamine Catabolism in Acute Kidney Injury. Kamyar Zahedi, et al. Int J Mol Sci. 2019 Oct;20(19):4790. PMC6801762, F1

Automatic matches of the figure's words to Homo sapiens gene names (unchecked): SLC22A2, SLC22A1, SLC22A3, SMOX, PAOX, SAT1, SLC3A2, SLC12A8
Automatic matches of the figure's words to Mus musculus gene names (unchecked): Slc22a2, Slc22a1, Slc22a3, Smox, Paox, Sat1, Slc3a2, Slc12a8
